Lysolecithin cell membrane integration, increased leads to Oligodendrocyte death, increased
Key event relationship 3353, AOP-Wiki
Upstream event: Lysolecithin cell membrane integration, increased
Downstream event: Oligodendrocyte death, increased

Taxa (evidence): Homo sapiens
Sex: Unspecific

Part of:
- Inhibition of neuropathy target esterase leading to delayed neuropathy via lysolecithin cell membrane integration (AOP 543)

Evidence collection:
Literature reviews were conducted by searching through databases including PubMed and Google Scholar. Search terms included “organophosphates”, “OPIDN”, “OPIDP”, and “delayed neuropathy” used in combination with a variety of phrases such as “enzyme inhibition”, “demyelination”, “demyelinating lesions”, “weakness”, and “endogenous substrate.” After establishment of the general outline for the AOP, search terms broadened to commonly include the words “neuropathy target esterase”, “irreversible aging”, “lysolecithin”, “lysophosphatidylcholine”, “inflammation”, “chemokines”, “surfactant”, “membrane disruption”, “oligodendrocyte susceptibility”, and “oligodendrocyte death.” Exclusion criteria included publications that focused on nervous tissue damage that did not involve changes to oligodendrocytes or myelin considering that this pathway focused on a single mechanism of a larger overall AOP network, and the goal was to specifically focus on progression of demyelination causing delayed neuropathy. Additional resources were also identified in the references of publications explored during database searches and were used to further develop KEs.

Weight of evidence:
Evidence from in vitro studies using glial cell lines have indicated that lipid disrupting properties of LPC is the driving force behind oligodendrocyte cell death following accumulation in oligodendrocyte cell membranes. In addition to measuring how fluorescent tagged LPC integrates into cell membranes, the study conducted by Plemel, et al. (2018) also monitored cell death and found that there was a strong correlation between the rate of LPC membrane integration and the rate of oligodendrocyte cell death.

Biological plausibility:
While this effect in oligodendrocytes has only been explored in one study, research on liposomal membranes has indicated that lysolecithin can incorporate into membranes under a variety of conditions and the susceptibility of membrane to damage is related to its fluidity. Principally, it was shown that the introduction of LPC to membranes with limited motion due to the presence of proteins and other constituents in the membrane (which is the case with oligodendrocyte membranes) then the addition will cause excess strain that increases its susceptibility to damage (Inoue & Kitagawa, 1974). This sort of damage has further been observed in other cell types, supporting the plausibility of this damage in oligodendrocytes as well (Weltzien, 1979; Zhou, et al., 2006).

Empirical evidence:
Further assessment found that while membrane integration appeared to readily occur, membrane disruption and cellular death only occured above critical LPC concentrations (Plemel, et al., 2018).

Response-response relationship:
Further assessment found that while membrane integration appeared to readily occur, membrane disruption and cellular death only occured above critical LPC concentrations (Plemel, et al., 2018).

References:
Inoue, K., & Kitagawa, T. (1974). Effect of exogenous lysolecithin of liposomal membranes its relation to membrane fluidity. Biochimica et Biophysica Acta, 363(3), 361-372.
Plemel, J. R., Michaels, N. J., Weishaupt, N., Caprariello, A. V., Keough, M. B., Rogers, J. A., . . . Yong, V. W. (2018). Mechanisms of lysophosphatidylcholine-induced demyelination: A primary lipid disrupting myelinopathy. Glia, 66(2), 327-347.
Weltzien, H. U. (1979). Cytolytic and membrane-perturbing properties of lysophosphatidylcholine. Biochimica et Biophysica Acta, 559(2-9), 259–287.
Zhou, L., Shi, M., Guo, Z., Brisbon, W., Hoover, R., & Yang, H. (2006). Different Cytotoxic Injuries Induced by Lysophosphatidylcholine and 7-Ketocholesterol in Mouse Endothelial Cells. Endothelium, 13(3), 213–226.